DTTP biosynthesis in Staphylococcus aureus (strain Mu50 / ATCC 700699)

Class: Pyrimidine metabolism

Member: Thymidylate synthase, gene thyA (SAV1427), UniProt P67046, EC 2.1.1.45
  dUMP + (6R)-5,10-methylene-5,6,7,8-tetrahydrofolate = 7,8-dihydrofolate + dTMP [RHEA:12104]
  Location: Cytoplasm
  Function: Catalyzes the reductive methylation of 2'-deoxyuridine-5'-monophosphate (dUMP) to 2'-deoxythymidine-5'-monophosphate (dTMP) while utilizing 5,10-methylenetetrahydrofolate (mTHF) as the methyl donor and reductant in the reaction, yielding dihydrofolate (DHF) as a by-product. This enzymatic reaction provides an intracellular de novo source of dTMP, an essential precursor for DNA biosynthesis.
  Evidence for the pathway: by sequence model
